EC 1.3.1.48: 13,14-dehydro-15-oxoprostaglandin 13-reductase (BRENDA) (part 2 of 2)

kcat:
- 0.12 s-1 for 15-ketoprostaglandin E1 (in 0.1 M Tris-HCl (pH 7.4), at 37°C); Mus musculus [Chou 2007]
- 0.16 s-1 for NADPH (in 0.1 M Tris-HCl (pH 7.4), at 37°C); Mus musculus [Chou 2007]
- 0.19 s-1 for 15-ketoprostaglandin E2 (in 0.1 M Tris-HCl (pH 7.4), at 37°C); Mus musculus [Chou 2007]
- 0.22 s-1 for 15-ketoprostaglandin F1alpha (in 0.1 M Tris-HCl (pH 7.4), at 37°C); Mus musculus [Chou 2007]
- 0.25 s-1 for 15-ketoprostaglandin F2alpha (in 0.1 M Tris-HCl (pH 7.4), at 37°C); Mus musculus [Chou 2007]
- 0.517 s-1 for 15-ketoprostaglandin E1 (cofactor NADH); Sus scrofa [Ensor 1998]
- 0.7-1 s-1 for 15-ketoprostaglandin E; Bos taurus [Hansen 1979]
- 1.52 s-1 for 15-ketoprostaglandin E1 (cofactor NADPH); Sus scrofa [Ensor 1998]
- 13.1 s-1 for alpha-methylcinnamaldehyde; Rattus norvegicus [Dick 2001]
- 13.4 s-1 for 4-hydroxy-2-hexenal; Rattus norvegicus [Dick 2001]
- 15.7 s-1 for cinnamaldehyde; Rattus norvegicus [Dick 2001]
- 156 s-1 for methylvinylketone; Rattus norvegicus [Dick 2001]
- 16.8 s-1 for trans-2-pentenal; Rattus norvegicus [Dick 2001]
- 160 s-1 for ethylvinylketone; Rattus norvegicus [Dick 2001]
- 17.2 s-1 for trans,trans-2,4-nonadienal; Rattus norvegicus [Dick 2001]
- 18.5 s-1 for 3-penten-2-one; Rattus norvegicus [Dick 2001]
- 19.8 s-1 for 3-nonen-2-one; Rattus norvegicus [Dick 2001]
- 28.8 s-1 for trans-2-hexenal; Rattus norvegicus [Dick 2001]
- 3.72 s-1 for acrolein; Rattus norvegicus [Dick 2001]
- 32.3 s-1 for chalcone; Rattus norvegicus [Dick 2001]
- 40 s-1 for 15-ketoprostaglandin E1; Rattus norvegicus [Dick 2001]
- 54.7 s-1 for benzylidene acetone; Rattus norvegicus [Dick 2001]
- 60.2 s-1 for trans-2-dodecenal; Rattus norvegicus [Dick 2001]
- 67.3 s-1 for 4-hydroxy-2-nonenal; Rattus norvegicus [Dick 2001]
- 70.8 s-1 for trans-2-decenal; Rattus norvegicus [Dick 2001]
- 8.05 s-1 for crotonaldehyde; Rattus norvegicus [Dick 2001]
- 89.7 s-1 for trans-2-octenal; Rattus norvegicus [Dick 2001]
- 94.5 s-1 for trans-2-nonenal; Rattus norvegicus [Dick 2001]

Specific activity:
- after restoration of LTBDH/PGR expression in LTBDH/PGR-negative (H1299) or -low (A549) lung cancer cell lines, the restored enzyme induces apoptosis and growth inhibition in vitro, restoration of LTBDH/PGR expression is effective in preventing lung cancer growth in vitro and in vivo; Sus scrofa [Zhao 2010]
- cell cycle alterations induced by LTBDH/PGR over-expression are assessed with Ad-GFP or Ad-PGR after infection at 100 MOI for 72 h, after infection with Ad-PGR, the apoptosis population in A549 cells and H1299 cells is 8.59% and 9.57%, whereas apoptosis population is not detected significantly in H157 infected cells; Sus scrofa [Zhao 2010]
- effects of induced expression of LTBDH/PGR in H1299 cells, LTBDH/PGR expression increases in a dose and time dependent manner after tetracycline treatment, marked expression is observed at day 4 and significantly affects cell proliferation beginning day 5 causing reduction in cell number and suggesting that LTBDH/PGR expression inhibit growth of H1299 cells; Sus scrofa [Zhao 2010]
- the expression of apoptosis-related proteins BAX, Bcl-2 and CD44 in H1299 and H157 cells is not changed by LTBDH/PGR over-expression except for BAX which is decreased in H157 cells, endogenous p53 and p21 are not expressed in both H1299 and H157 cells; Sus scrofa [Zhao 2010]
- 0.00026 µmol/min/mg (enzyme activity in cornea, substrate 15-ketoprostaglandin, cofactor NADPH); Bos taurus [Nikaido 1993]
- 0.000389 µmol/min/mg (enzyme activity in retina, substrate 15-ketoprostaglandin, cofactor NADPH); Bos taurus [Nikaido 1993]
- 0.00085 µmol/min/mg (enzyme activity in retinal pigment epithelium, substrate 15-ketoprostaglandin, cofactor NADPH); Bos taurus [Nikaido 1993]
- 0.000945 µmol/min/mg (enzyme purified from iris-ciliary cytosol); Bos taurus [Nikaido 1993]
- 0.0012 µmol/min/mg (enzyme activity in ciliary body, substrate 15-ketoprostaglandin, cofactor NADPH); Bos taurus [Nikaido 1993]
- 0.00145 µmol/min/mg (enzyme activity in iris, substrate 15-ketoprostaglandin, cofactor NADPH); Bos taurus [Nikaido 1993]
- 0.0405 µmol/min/mg; Homo sapiens [Westbrook 1975]
- 0.115 µmol/min/mg (using 15-ketoprostaglandin E1 as a substrate, at 37°C); Mus musculus [Chou 2007]
- 0.1784 µmol/min/mg (using 15-ketoprostaglandin E2 as a substrate, at 37°C); Mus musculus [Chou 2007]
- 0.2064 µmol/min/mg (using 15-ketoprostaglandin F1alpha as a substrate, at 37°C); Mus musculus [Chou 2007]
- 0.2309 µmol/min/mg (using 15-ketoprostaglandin F2alpha as a substrate, at 37°C); Mus musculus [Chou 2007]
- 0.393 µmol/min/mg; Homo sapiens [Westbrook 1978]
- 0.425 µmol/min/mg; Homo sapiens [Jarabak 1982]
- 1.067 µmol/min/mg; Bos taurus [Hansen 1982, Hansen 1979]
- 2.05 µmol/min/mg; Rattus norvegicus [Kitamura 1993]
- 2.56 µmol/min/mg; Sus scrofa [Ensor 1998]
- 2.6 µmol/min/mg (recombinant enzyme expressed in Escherichia coli); Sus scrofa [Ensor 1998]

Function:
- evolution (the three human PG reductases are zinc-independent members of the medium-chain dehydrogenase/reductase (MDR) superfamily); Homo sapiens [Mesa 2015]
- metabolism (prostaglandins are lipid compounds derived from arachidonic acid by the action of cyclooxygenases, acting locally as messenger molecules in a wide variety of physiological processes, such as inflammation, cell survival, apoptosis, smooth muscle contraction, adipocyte differentiation, vasodilation and platelet aggregation inhibition. In the inactivating pathway of prostaglandins, the first metabolic intermediates are 15-keto-prostaglandins, which are further converted into 13,14-dihydro-15-keto-prostaglandins by different enzymes having 15-keto-prostaglandin reductase activity); Homo sapiens [Mesa 2015]
- physiological function (prostaglandin E2, PGE2, has a short half-life in vivo because is rapidly oxidized to 15-ketoprostaglandins by the cytosolic enzyme 15-PGDH. PGE2 acts through EP2 and EP4 receptors to mediate regeneration and hematopoietic stem cell development via the Wnt signaling pathway. Wnt activation in stem cells requires PGE2, and the PGE2/Wnt interaction is a master regulator of vertebrate regeneration and recovery. PGE2 regulates vertebrate hematopoietic stem cell induction and engraftment); Homo sapiens [Piao 2014]

Localisation:
- cytosol; Bos taurus, Rattus norvegicus, Homo sapiens [Nikaido 1993, Itoh 2008, Piao 2014]

Source tissue:
- 3T3-L1 cell; Mus musculus [Chou 2007]
- A-549 cell; Homo sapiens [Piao 2014]
- adipocyte; Mus musculus [Chou 2007]
- adrenal gland; Rattus norvegicus [Kitamura 1993]
- brain; Rattus norvegicus [Kitamura 1993]
- ciliary body; Bos taurus [Nikaido 1993]
- cornea; Bos taurus [Nikaido 1993]
- HaCaT cell; Homo sapiens [Piao 2014]
- heart; Gallus gallus, Rattus norvegicus [Hansen 1982, Kitamura 1993]
- iris; Bos taurus [Nikaido 1993]
- kidney; Rattus norvegicus [Kitamura 1993]
- liver; Rattus norvegicus, Cavia porcellus [Kitamura 1993, Yamamoto 2001, Itoh 2008]
- lung; Bos taurus, Rattus norvegicus, Sus scrofa [Hansen 1982, Hansen 1979, Kitamura 1993, Ensor 1998, Clish 2000]
- pancreas; Rattus norvegicus [Kitamura 1993]
- placenta; Homo sapiens [Hansen 1982, Jarabak 1982, Westbrook 1975, Westbrook 1978, Mesa 2015]
- retina (retinal pigment epithelium choroid); Bos taurus [Nikaido 1993]
- small intestine; Rattus norvegicus [Kitamura 1993]
- spleen; Rattus norvegicus [Kitamura 1993]
- testis; Rattus norvegicus [Kitamura 1993]

Subunits:
- dimer (2 * 35000, SDS-PAGE); Homo sapiens [Westbrook 1978]
- monomer (1 * 39500, SDS-PAGE); Rattus norvegicus [Kitamura 1993]
- monomer (1 * 57000, SDS-PAGE); Bos taurus [Nikaido 1993]

Molecular weight:
- 35000 Da (2 * 35000, SDS-PAGE); Homo sapiens [Westbrook 1978]
- 39500 Da (1 * 39500, SDS-PAGE); Rattus norvegicus [Kitamura 1993]
- 42000 Da (gel filtration); Rattus norvegicus [Kitamura 1993]
- 55000 Da (gel filtration); Bos taurus [Nikaido 1993]
- 56000 Da (gel filtration); Bos taurus [Hansen 1982, Hansen 1979]
- 57000 Da (1 * 57000, SDS-PAGE); Bos taurus [Nikaido 1993]
- 68500 Da (gel filtration); Homo sapiens [Hansen 1982, Westbrook 1978]

pH optimum:
- 5.5; Homo sapiens [Westbrook 1975]
- 7.5 (assay at); Sus scrofa, Homo sapiens [Zhao 2010, Piao 2014]

pH range:
- 6.5-7.5 (spontaneous oxidation of NADH below pH 6.0); Homo sapiens [Westbrook 1975]
- 6.5-8; Rattus norvegicus [Kitamura 1993]

Temperature optimum:
- 25 °C (assay at); Homo sapiens [Jarabak 1982, Westbrook 1975, Westbrook 1978]
- 37 °C (assay at); Bos taurus, Sus scrofa, Homo sapiens [Hansen 1982, Hansen 1979, Zhao 2010, Piao 2014]

Storage:
- -20°C, 50% glycerol v/v, 5 mM potassium phosphate, 1 mM EDTA, pH 7.0, stable for at least 6 months; Homo sapiens [Jarabak 1982, Westbrook 1978]
- -4°C, 0.1 M sodium phosphate, pH 7.4, 1 mM EDTA, 1 mM mercaptoethanol, stable for more than 1 month; Bos taurus [Hansen 1982, Hansen 1979]
- -80°C, NADH-linked activity is lost overnight; Bos taurus [Nikaido 1993]
- -80°C, stable for more than 1 year; Bos taurus [Hansen 1982]
- 0°C, NADPH-linked activity is lost after a few hours; Bos taurus [Nikaido 1993]
- 4°C, stable for several weeks in absence of glycerol; Homo sapiens [Jarabak 1982]

Crystal structure:
- crystal structure of the bifunctional leukotriene B4 12-hydroxydehydrogenase/15-oxo-prostaglandin 13-reductase, the binary complex structure with NADP+, and the ternary complex structure with NADP+ and 15-oxo-prostaglandin E2, batch method using the automated crystallization system TERA by mixing equal volumes of protein solution (20 mM Tris-HCL, pH 8.0, 150 mM NaCl, 1 mM dithiothreitol) and precipitating solution (100 mM 4-morpholineethanesulfonic acid, pH 5.5-6.8), 17.5-27.5% polyethylene glycol 4000, 50 mM MgCl2 at 18°C; Cavia porcellus [Hori 2004]
- leukotriene B4 12-hydroxydehydrogenase/15-oxo-prostaglandin 13-reductase complex in ternary complex with indomethacin and NADP+. Indomethacin binds in anti-configuration at one of the active side clefts of the homodimer interface of the enzyme. The chlorobenzene is buried in the hydrophobic pore and the carboxyl group interacts with the guanidino group of R56 and the phenolic hydroxyl group of Y262; Cavia porcellus [Hori 2006]
- three-dimensional structure analysis of the human enzyme, PDB ID 2Y05; Homo sapiens [Mesa 2015]

Cloning:
- effects of LTBDH/PGR expression in LTBDH/PGR-negative and -positive lung cancer cells by infection with adenovirus carrying the LTBDH/PGR gene and by stable transfection with an inducible LTBDH/PGR expression vector; Sus scrofa [Zhao 2010]
- expressed in Escherichia coli strain XL1-Blue; Mus musculus [Chou 2007]
- expressed in Escherichia coli Top10 cells; Rattus norvegicus [Itoh 2008]
- expressed in H1299, A549, H157 and AD-293 cells applying an adenoviral shuttle vector; Sus scrofa [Zhao 2010]
- expression in Escherichia coli; Sus scrofa, Rattus norvegicus [Ensor 1998, Dick 2001]
- expression in Escherichia coli as glutathione-S-transferase fusion protein; Cavia porcellus [Yamamoto 2001]
- recombinant expression as GST-tagged enzyme in Escherichiacoli strain BL-21LysS; Homo sapiens [Piao 2014]

Purification:
- 2',5'-ADP Sepharose 4B column chromatography and HisTrap HP column chromatography; Rattus norvegicus [Itoh 2008]
- DEAE-cellulose, phenyl-toyopearl, blue-toyopearl, hydroxyapatite, liver enzyme; Rattus norvegicus [Kitamura 1993]
- glutathione-Sepharose column chromatography; Mus musculus [Chou 2007]
- native and recombinant enzyme; Sus scrofa [Ensor 1998]
- recombinant enzyme; Cavia porcellus, Rattus norvegicus [Yamamoto 2001, Dick 2001]

Names used:
- 15-hydroxyprostaglandin dehydrogenase; Homo sapiens [Piao 2014]
- 15-keto-PG reductase; Homo sapiens [Mesa 2015]
- 15-ketoprostaglandinDELTA13-reductase; Rattus norvegicus [Itoh 2008]
- 15-oxoprostaglandin-DELTA13-reductase; Mus musculus [Chou 2007]
- 15-PGDH; Homo sapiens [Piao 2014]
- Ad-PGR; Sus scrofa [Zhao 2010]
- bifunctional leukotriene B4 12-hydroxydehydrogenase/15-oxo-prostaglandin 13-reductase; Cavia porcellus [Hori 2004]
- bifunctional LTB4 12-hydroxydehydrogenase/15-oxo-prostaglandin 13-reductase (a beta-NADPH-dependent alkenal/one oxidoreductase which has a role for leukotriene B4 12-hydroxydehydrogenase/15-ketoprostaglandinDELTA13-reductase); Rattus norvegicus [Itoh 2008]
- leukotriene B4 12-hydroxydehydrogenase/15-ketoprostaglandin 13-reductase; Sus scrofa, Cavia porcellus [Clish 2000, Yamamoto 2001]
- leukotriene B4 dehydrogenase; Homo sapiens [Mesa 2015]
- leukotriene B4-12-hydroxydehydrogenase/15-oxo-prostaglandin 13-reductase; Sus scrofa [Zhao 2010]
- LTB4 12-HD/PGR; Cavia porcellus [Hori 2004]
- LTBDH/PGR; Sus scrofa [Zhao 2010]
- NAD(P)H-dependent alkenal/one oxidoreductase; Rattus norvegicus [Dick 2001]
- PG reductase; Homo sapiens [Mesa 2015]
- PGR; Rattus norvegicus, Sus scrofa [Itoh 2008, Zhao 2010]
- PGR-2; Mus musculus [Chou 2007]
- PGR1; Homo sapiens [Mesa 2015]
- prostaglandin 13-reductase; Homo sapiens [Mesa 2015]
- prostaglandin reductase 1; Homo sapiens [Mesa 2015]

References:
[Hansen 1982] Hansen, H.S. Purification and assay of 15-ketoprostaglandin delta 13-reductase from bovine lung (1982), Methods Enzymol., 86, 156-167.
[Jarabak 1982] Jarabak, J. Isolation and properties of a 15-ketoprostaglandin delta 13-reductase from human placenta (1982), Methods Enzymol., 86, 163-167.
[Westbrook 1975] Westbrook, C.; Jarabak, J. Purification and partial characterization of an NADH-linked delta13-15-ketoprostaglandin reductase from human placenta (1975), Biochem. Biophys. Res. Commun., 66, 541-546.
[Hansen 1979] Hansen, H.S. Purification and characterization of a 15-ketoprostaglandin delta 13-reductase from bovine lung (1979), Biochim. Biophys. Acta, 574, 136-145.
[Westbrook 1978] Westbrook, C.; Jarabak, J. 15-Ketoprostaglandin delta13 reductase from human placenta: purification, kinetics, and inhibitor binding (1978), Arch. Biochem. Biophys., 185, 429-442.
[Nikaido 1993] Nikaido, H.; Moriishi, M.; Mishima, H.K.; Kitamura, S.; Tatsumi, K. 15-Ketoprostaglandin delta 13-reductase activity in bovine ocular tissues (1993), Curr. Eye Res., 12, 17-22.
[Kitamura 1993] Kitamura, S.; Katsura, H.; Tatsumi, K. Purification of a 15-ketoprostaglandin DELTA13-reductase from rat liver and its ability to reduce the double bond of xenobiotics (1993), Biochem. Mol. Biol. Int., 30, 839-847.
[Ensor 1998] Ensor, C.M.; Zhang, H.; Tai, H.H. Purification, cDNA cloning and expression of 15-oxoprostaglandin 13-reductase from pig lung (1998), Biochem. J., 330, 103-108.
[Clish 2000] Clish, C.B.; Levy, B.D.; Chiang, N.; Tai, H.H.; Serhan, C.N. Oxidoreductases in lipoxin A4 metabolic inactivation: a novel role for 15-oxoprostaglandin 13-reductase/leukotriene B4 12-hydroxydehydrogenase in inflammation (2000), J. Biol. Chem., 275, 25372-25380.
[Yamamoto 2001] Yamamoto, T.; Yokomizo, T.; Nakao, A.; Izumi, T.; Shimizu, T. Immunohistochemical localization of guinea-pig leukotriene B4 12-hydroxydehydrogenase/15-ketoprostaglandin 13-reductase (2001), Eur. J. Biochem., 268, 6105-6113.
[Dick 2001] Dick, R.A.; Kwak, M.K.; Sutter, T.R.; Kensler, T.W. Antioxidative function and substrate specificity of NAD(P)H-dependent alkenal/one oxidoreductase. A new role for leukotriene B4 12-hydroxydehydrogenase/15-oxoprostaglandin 13-reductase (2001), J. Biol. Chem., 276, 40803-40810.
[Hori 2004] Hori, T.; Yokomizo, T.; Ago, H.; Sugahara, M.; Ueno, G.; Yamamoto, M.; Kumasaka, T.; Shimizu, T.; Miyano, M. Structural basis of leukotriene B4 12-hydroxydehydrogenase/15-oxo-prostaglandin 13-reductase catalytic mechanism and a possible Src homology 3 domain binding loop (2004), J. Biol. Chem., 279, 22615-22623.
[Hori 2006] Hori, T.; Ishijima, J.; Yokomizo, T.; Ago, H.; Shimizu, T.; Miyano, M. Crystal structure of anti-configuration of indomethacin and leukotriene B4 12-hydroxydehydrogenase/15-oxo-prostaglandin 13-reductase complex reveals the structural basis of broad spectrum indomethacin efficacy (2006), J. Biochem., 140, 457-466.
[Chou 2007] Chou, W.L.; Chuang, L.M.; Chou, C.C.; Wang, A.H.; Lawson, J.A.; FitzGerald, G.A.; Chang, Z.F. Identification of a novel prostaglandin reductase reveals the involvement of prostaglandin E2 catabolism in regulation of peroxisome proliferator-activated receptor gamma activation (2007), J. Biol. Chem., 282, 18162-18172.
[Itoh 2008] Itoh, K.; Yamamoto, K.; Adachi, M.; Kosaka, T.; Tanaka, Y. Leukotriene B4 12-hydroxydehydrogenase/15-ketoprostaglandin DELTA13-reductase (LTB4 12-HD/PGR) responsible for the reduction of a double-bond of the alpha,beta-unsaturated ketone of an aryl propionic acid non-steroidal anti-inflammatory agent CS-670 (2008), Xenobiotica, 38, 249-263.
[Zhao 2010] Zhao, Y.; Weng, C.C.; Tong, M.; Wei, J.; Tai, H.H. Restoration of leukotriene B(4)-12-hydroxydehydrogenase/15-oxo-prostaglandin 13-reductase (LTBDH/PGR) expression inhibits lung cancer growth in vitro and in vivo (2010), Lung Cancer, 68, 161-169.
[Mesa 2015] Mesa, J.; Alsina, C.; Oppermann, U.; Pares, X.; Farres, J.; Porte, S. Human prostaglandin reductase 1 (PGR1) Substrate specificity, inhibitor analysis and site-directed mutagenesis (2015), Chem. Biol. Interact., 234, 105-113 .
[Piao 2014] Piao, Y.; Wu, Y.; Seo, S.; Lim, S.; Cho, H. Wound healing effects of new 15-hydroxyprostaglandin dehydrogenase inhibitors (2014), Prostaglandins Leukot. Essent. Fatty Acids, 91, 325-332 .